A lipid-related gene of Macaca mulatta (LIPID MAPS Proteome Database).

The entry described above is CDS1, CDP-diacylglycerol synthase (phosphatidate cytidylyltransferase) 1 (Macaca mulatta).